Organism: Homo sapiens
EC: 4.2.1.2

Function
Also acts as a tumor suppressor.

Reactions catalysed
Fumaric acid + Water => Malic acid

Enzyme or complex: mutant FH (Fumarate hydratase, mitochondrial, FH, UniProt P07954)